Cancer Metastasis and Treatment Resistance: Mechanistic Insights and Therapeutic Targeting of Cancer Stem Cells and the Tumor Microenvironment
Cancer Metastasis and Treatment Resistance: Mechanistic Insights and Therapeutic Targeting of Cancer Stem Cells and the Tumor Microenvironment. Ethan J. Kilmister, et al. Biomedicines. 2022 Nov;10(11):2988. PMC9687343, F4

A schema showing the effect of the paracrine renin–angiotensin system (RAS) and its convergent signaling pathways on the tumor microenvironment to influence cellular proliferation, invasiveness, and cell survival in cancer development. The RAS interacts with downstream pathways, such as the Ras/RAF/MEK/ERK (light blue) pathway and the PI3K/AKT/mTOR (dark blue) pathway, and the up-stream Wnt/β-catenin pathway (intermediate blue) that influence cellular proliferation, migration, inhibition of apoptosis, migration, and invasion (see text). PRR, pro-renin receptor; LRP6, low-density lipoprotein receptor-related protein; Fzd, frizzled receptor; Cath G, cathepsin G; Cath B, cathepsin B; Cath D, cathepsin D; ACE1, angiotensin-converting enzyme 1; ACE2, angiotensin-converting enzyme 2; ADP, adenosine diphosphate; AGT, angiotensinogen; ATP, adenosine triphosphate; Ang(1–7), angiotensin (1–7); Ang(1–9), angiotensin (1–9); AP-A, aminopeptidase-A; NEP, neutral endopeptidase; AP-N, aminopeptidase-N; ATI, angiotensin I; ATII, angiotensin II; ATIII, angiotensin III; ATIV, angiotensin IV; AT1R, angiotensin II receptor 1; AT2R, angiotensin II receptor 2; AT4R, angiotensin II receptor 4; MrgD, Mas-related-G protein coupled receptor; MasR, Mas receptor; mTOR, mammalian target of rapamycin; NF-κB, nuclear factor kappa B; TGF-β1, transforming growth factor-β1; V-ATPase, vacuolar H+-adenosine triphosphate. Adapted from Cancers []. Diagram recreated with BioRender.com, accessed on 1 November 2022.

Possible Homo sapiens genes, matched automatically to the figure's text: CTNNB1, LRP6, ACE2, MTOR, AGT
Possible Mus musculus genes, matched automatically to the figure's text: Ctnnb1, Lrp6, Ace2, Mtor, Agt
